Enzyme: 3-hydroxy-2-methylpyridine-4,5-dicarboxylate 4-decarboxylase
EC 4.1.1.51
Class: Lyases > Carbon-carbon lyases > Carboxy-lyases
Systematic name: 3-hydroxy-2-methylpyridine-4,5-dicarboxylate 4-carboxy-lyase (3-hydroxy-2-methylpyridine-5-carboxylate-forming)
Also called: 3-hydroxy-2-methylpyridine-4,5-dicarboxylate 4-carboxy-lyase

Reaction
  3-hydroxy-2-methylpyridine-4,5-dicarboxylate = 3-hydroxy-2-methylpyridine-5-carboxylate + CO2

Reactions in KEGG
  3-Hydroxy-2-methylpyridine-4,5-dicarboxylate <=> 3-Hydroxy-2-methylpyridine-5-carboxylate + CO2 (R03461)

Substrates
  3-hydroxy-2-methylpyridine-4,5-dicarboxylate

Products
  3-hydroxy-2-methylpyridine-5-carboxylate; CO2

Pathways
  Vitamin B6 metabolism (map00750)
  Microbial metabolism in diverse environments (map01120)

Orthologs
  3-hydroxy-2-methylpyridine-4,5-dicarboxylate 4-decarboxylase (K18613)

History
  EC 4.1.1.51 created 1972

References
  SNELL EE et al. [BACTERIAL OXIDATION OF VITAMIN B6. IV. ENZYMATIC DECARBOXYLATION OF 2-METHYL-3-HYDROXYPYRIDINE-4,5-DICARBOXYLIC ACID.] Biochem Z 341:109-19 (1964) PMID:14339645
